pymetrozine
Rattus norvegicus, Comparative Toxicogenomics Database, MeSH C480311

Effects on cell and tissue processes:
- pymetrozine inhibits the reaction [Triiodothyronine results in increased positive regulation of DNA-binding transcription factor activity], in Pituitary Gland, Cell Line, Tumor (PMID 28973306)
